[KRAS signaling pathway and targeted therapeutic agents
The Potential Treatment Options and Combination Strategies of KRAS-Mutated Lung Cancer. Xinchao Zhao, et al. Onco Targets Ther. 2024;17(NA). PMC11575457, F1

[KRAS signaling pathway and targeted therapeutic agents.]

Possible Homo sapiens genes, matched automatically to the figure's text: SOS1, EGFR, GRB2, IGF1R, GAB1, GAB2, GAB3, KRAS, MTOR
